ERLIN1: innate immunity interactions
Curated in InnateDB. Organism: Homo sapiens.

SUZ12 physically associates with ERLIN1 (physical association). anti bait coimmunoprecipitation, epithelial cell, prostate gland, PMID 24457600